Reaction: tetramycolyl-hexaarabinoside--tdm2--tdm3--tre---Mtb (MNXM13019) = tetra-mycolyl-hexa-arabinose-compounds--all (MNXM5941)
Not balanced or not checked.
Compounds:
- tetramycolyl-hexaarabinoside--tdm2--tdm3--tre---Mtb (MNXM13019; seedM:cpd16995)
- tetra-mycolyl-hexa-arabinose-compounds--all (MNXM5941; seedM:cpd16976)

The same reaction in each source database:
- ModelSEED: tetramycolyl-hexaarabinoside--tdm2--tdm3--tre---Mtb = tetra-mycolyl-hexa-arabinose-compounds--all

Names: tetra-mycolyl-hexaarabinose-synthesis-conglomeration; TMHASFLUX4

Source identifiers: ModelSEED rxn13546
MetaNetX MNXR137587
